Target: TMEM106C
Organism: Homo sapiens
Identifier: Q9BVX2
Protein name: Transmembrane protein 106C

Regulation collected from pathway and interaction resources:
- Binding partners, no direction known: HACD1 [HuRI, IntAct; PMID 32296183]; KRT31 [HuRI, IntAct; PMID 25416956, 32296183]; TMEM106A [HINT, HuRI, IntAct; PMID 33961781, 32296183]; TMEM106B [HINT, HuRI, IntAct; PMID 35271311, 32296183]; TSPAN33 [HuRI, IntAct; PMID 32296183]

Intercellular roles and location: intracellular, transmembrane